1,4,5-trihydroxy-6,7,8-trimethoxy-2-methylanthraquinone (cpd25771) in ModelSEED biochemistry

formula C18H16O8, charge 0, mass 360.0; SMILES COc1c(O)c2c(c(OC)c1OC)C(=O)c1c(O)c(C)cc(O)c1C2=O; InChIKey MEHFFTKCQDPUMR-UHFFFAOYSA-N

MetaCyc CPD-9633

Formed in:
- 1,4-dihydroxy-6,7,8-trimethoxy-2-methylanthraquinone => 1,4,5-trihydroxy-6,7,8-trimethoxy-2-methylanthraquinone (rxn28437)
Consumed in:
- 1,4,5-trihydroxy-6,7,8-trimethoxy-2-methylanthraquinone => 2 H+ + 1,4-dihydroxy-7,8-dimethoxy-2-methyl-5,6-methylenedioxyanthraquinone (rxn28438)